Cleft lip and alveolus
Organism: Homo sapiens
Source: DisGeNet, disease

Members (4):
1. IRF6, MSX1, NECTIN1, TP63